NFKBIA with phosphate (NF-kappa-B inhibitor alpha, NFKBIA, UniProt P25963)

Organism: Homo sapiens
Cofactors: Phosphate

Reactions it takes part in:
NFKB1,NFKBIA,RELA,Ub Complex with Phosphate => NFKB1,RELA complex + NFKBIA with phosphate
NFKBIA, NFKB1, RELA complex => NFKB1,RELA complex + NFKBIA with phosphate

Regulation:
NF-kappa-B inhibitor alpha activates (+) NFKBIA with phosphate
NFKBIA with phosphate activates (+) NFKB1,NFKBIA,RELA Complex with Phosphate
NFKBIA, NFKB1, RELA complex activates (+) NFKBIA with phosphate